Genome-scale metabolic model of Staphylococcus epidermidis ATCC 12228 (BioModels MODEL2012220002): sep00051
Organism: Staphylococcus epidermidis ATCC 12228
7 reactions and 11 genes.

reaction | equation | compartment | EC | gene rule | PMID
FRUpts: D-fructose transport via PEP:Pyr PTS | Phosphoenolpyruvate [cytosol] + D-Fructose [extracellular space] → D-Fructose 1-phosphate [cytosol] + Pyruvate [cytosol] | several | - | NP_764027.1 or (NP_764336.1 and NP_764337.1) | -
FRUK: Fructose-1-phosphate kinase | ATP + D-Fructose 1-phosphate → ADP + D-Fructose 1,6-bisphosphate + H+ | cytosol | 2.7.1.56 | NP_764026.1 | -
FBA: Fructose-bisphosphate aldolase | D-Fructose 1,6-bisphosphate ⇌ Dihydroxyacetone phosphate + Glyceraldehyde 3-phosphate | cytosol | 4.1.2.13 | NP_765278.1 or NP_765711.1 | -
TPI: Triose-phosphate isomerase | Dihydroxyacetone phosphate ⇌ Glyceraldehyde 3-phosphate | cytosol | 5.3.1.1 | NP_764114.1 | -
FBP: Fructose-bisphosphatase | D-Fructose 1,6-bisphosphate + H2O → D-Fructose 6-phosphate + Phosphate | cytosol | 3.1.3.11 | NP_765618.1 | -
MAN6PI: Mannose-6-phosphate isomerase | D-Mannose 6-phosphate ⇌ D-Fructose 6-phosphate | cytosol | 5.3.1.8 | NP_765298.1 or NP_765784.1 | -
HEX7: Hexokinase (D-fructose:ATP) | ATP + D-Fructose → ADP + D-Fructose 6-phosphate + H+ | cytosol | 2.7.1.1, 2.7.1.4 | NP_765194.1 | -